Target: PDPK2P
Organism: Homo sapiens
Identifier: Q6A1A2
Protein name: Putative 3-phosphoinositide-dependent protein kinase 2

Regulation collected from pathway and interaction resources:
Signalling regulators without a cited paper, each inhibits PDPK2P: OGT [KEGG]

Intercellular roles and location: intracellular
NetPath pathways: B cell receptor (BCR)